Valerates
Danio rerio, Comparative Toxicogenomics Database, MeSH D014631

Effects on cell and tissue processes:
- [[Polystyrenes results in increased abundance of Microplastics analog] which affects metabolic process] which results in decreased abundance of Valerates, in Intestines (PMID 38135083)
- [[[Polystyrenes results in increased abundance of Microplastics] co-treated with [Polystyrenes results in increased abundance of Microplastics analog]] affects metabolic process] which results in decreased abundance of Valerates, in Intestines (PMID 38135083)
